MNXR192618: CMP-N-acetylneuraminate:alpha-N-acetylneuraminyl-2,3-beta-D-galactoside alpha-2,8-N-acetylneuraminyltransferase

Reaction: CMP + D-Galactosyl-N-acetyl-D-galactosaminyl-(N-acetylneuraminyl)-D-galactosyl-D-glucosylceramide = CMP-N-acetyl-beta-neuraminate + a ganglioside GA1 (d18:1(4E))
Not balanced or not checked.
Compounds:
- CMP (MNXM1103302; chebi:60377), C9H12N3O8P, charge -2, SMILES NC1=NC(=O)N([C@@H]2O[C@H](COP(=O)([O-])[O-])[C@@H](O)[C@H]2O)C=C1
- D-Galactosyl-N-acetyl-D-galactosaminyl-(N-acetylneuraminyl)-D-galactosyl-D-glucosylceramide (MNXM1105923; keggC:C04911), C56H96N3O31*, charge 0, SMILES [*]C(=O)N[C@@H](CO[C@@H]1O[C@H](CO)[C@@H](O[C@@H]2O[C@H](CO)[C@H](O[C@@H]3O[C@H](CO)[C@H](O)[C@H](O[C@@H]4O[C@H](CO)[C@H](O)[C@H](O)[C@H]4O)[C@H]3NC(C)=O)[C@H](O[C@]3(C(=O)O)C[C@H](O)[C@@H](NC(C)=O)[C@H]([C@H](O)[C@H](O)CO)O3)[C@H]2O)[C@H](O)[C@H]1O)[C@H](O)/C=C/CCCCCCCCCCCCC
- CMP-N-acetyl-beta-neuraminate (MNXM1103953; chebi:57812), C20H29N4O16P, charge -2, SMILES CC(=O)N[C@H]1[C@H]([C@H](O)[C@H](O)CO)O[C@](OP(=O)([O-])OC[C@H]2O[C@@H](N3C=CC(N)=NC3=O)[C@H](O)[C@@H]2O)(C(=O)[O-])C[C@@H]1O
- a ganglioside GA1 (d18:1(4E)) (MNXM1104127; chebi:27938), C45H79N2O23*, charge 0, SMILES [*]C(=O)N[C@@H](CO[C@@H]1O[C@H](CO)[C@@H](O[C@@H]2O[C@H](CO)[C@H](O[C@@H]3O[C@H](CO)[C@H](O)[C@H](O[C@@H]4O[C@H](CO)[C@H](O)[C@H](O)[C@H]4O)[C@H]3NC(C)=O)[C@H](O)[C@H]2O)[C@H](O)[C@H]1O)[C@H](O)/C=C/CCCCCCCCCCCCC
EC numbers: 2.4.3.9 (lactosylceramide alpha-2,3-sialyltransferase)

The same reaction in each source database:
- KEGG R04647 (CMP-N-acetylneuraminate:alpha-N-acetylneuraminyl-2,3-beta-D-galactoside alpha-2,8-N-acetylneuraminyltransferase): CMP-N-acetylneuraminate + GA1 <=> CMP + D-Galactosyl-N-acetyl-D-galactosaminyl-(N-acetylneuraminyl)-D-galactosyl-D-glucosylceramide
